# GAA1-GPI8-PIGT-PIG-PIGS complex

Organism: Homo sapiens

## Subunits
Glycosylphosphatidylinositol anchor attachment 1 protein (GPAA1, UniProt O43292). Essential for GPI-anchoring of precursor proteins but not for GPI synthesis. Acts before or during formation of the carbonyl intermediate
GPI-anchor transamidase (PIGK, UniProt Q92643), EC 3.-.-.-. Mediates GPI anchoring in the endoplasmic reticulum, by replacing a protein's C-terminal GPI attachment signal peptide with a pre-assembled GPI. During this transamidation reaction, the GPI transamidase forms a carbonyl intermediate with the substrate protein
GPI transamidase component PIG-S (PIGS, UniProt Q96S52). Component of the GPI transamidase complex. Essential for transfer of GPI to proteins, particularly for formation of carbonyl intermediates
GPI transamidase component PIG-T (PIGT, UniProt Q969N2). Component of the GPI transamidase complex. Essential for transfer of GPI to proteins, particularly for formation of carbonyl intermediates
Phosphatidylinositol glycan anchor biosynthesis class U protein (PIGU, UniProt Q9H490). Component of the GPI transamidase complex. May be involved in the recognition of either the GPI attachment signal or the lipid portion of GPI